Exon junction complex (F4A3-MLN51-UPF3B-MAGOH-Y14-PYM)

Organism: Homo sapiens

Subunits
Protein CASC3 (CASC3, UniProt O15234). Core component of the splicing-dependent multiprotein exon junction complex (EJC) deposited at splice junctions on mRNAs. The EJC is a dynamic structure consisting of core proteins and several peripheral nuclear and cytoplasmic associated factors that join the complex only transiently either during EJC assembly or during subsequent mRNA metabolism. The EJC marks the position of the exon-exon junction in the mature mRNA for the gene expression machinery and the core components remain bound to spliced mRNAs throughout all stages of mRNA metabolism thereby influencing downstream processes including nuclear mRNA export, subcellular mRNA localization, translation efficiency and nonsense-mediated mRNA decay (NMD). Stimulates the ATPase and RNA-helicase activities of EIF4A3. Plays a role in the stress response by participating in cytoplasmic stress granules assembly and by favoring cell recovery following stress. Component of the dendritic ribonucleoprotein particles (RNPs) in hippocampal neurons. May play a role in mRNA transport. Binds spliced mRNA in sequence-independent manner, 20-24 nucleotides upstream of mRNA exon-exon junctions. Binds poly(G) and poly(U) RNA homopolymer.
Eukaryotic initiation factor 4A-III (EIF4A3, UniProt P38919), EC 3.6.4.13. ATP-dependent RNA helicase. Component of a splicing-dependent multiprotein exon junction complex (EJC) deposited at splice junction on mRNAs. The EJC is a dynamic structure consisting of a few core proteins and several more peripheral nuclear and cytoplasmic associated factors that join the complex only transiently either during EJC assembly or during subsequent mRNA metabolism. Core components of the EJC, that remains bound to spliced mRNAs throughout all stages of mRNA metabolism, functions to mark the position of the exon-exon junction in the mature mRNA and thereby influences downstream processes of gene expression including mRNA splicing, nuclear mRNA export, subcellular mRNA localization, translation efficiency and nonsense-mediated mRNA decay (NMD). Constitutes at least part of the platform anchoring other EJC proteins to spliced mRNAs. Its RNA-dependent ATPase and RNA-helicase activities are induced by CASC3, but abolished in presence of the MAGOH/RBM8A heterodimer, thereby trapping the ATP-bound EJC core onto spliced mRNA in a stable conformation. The inhibition of ATPase activity by the MAGOH/RBM8A heterodimer increases the RNA-binding affinity of the EJC. Involved in translational enhancement of spliced mRNAs after formation of the 80S ribosome complex. Binds spliced mRNA in sequence-independent manner, 20-24 nucleotides upstream of mRNA exon-exon junctions. Shows higher affinity for single-stranded RNA in an ATP-bound core EJC complex than after the ATP is hydrolyzed.
Protein mago nashi homolog (MAGOH, UniProt P61326). Core component of the splicing-dependent multiprotein exon junction complex (EJC) deposited at splice junctions on mRNAs. The EJC is a dynamic structure consisting of core proteins and several peripheral nuclear and cytoplasmic associated factors that join the complex only transiently either during EJC assembly or during subsequent mRNA metabolism. The EJC marks the position of the exon-exon junction in the mature mRNA for the gene expression machinery and the core components remain bound to spliced mRNAs throughout all stages of mRNA metabolism thereby influencing downstream processes including nuclear mRNA export, subcellular mRNA localization, translation efficiency and nonsense-mediated mRNA decay (NMD). The MAGOH-RBM8A heterodimer inhibits the ATPase activity of EIF4A3, thereby trapping the ATP-bound EJC core onto spliced mRNA in a stable conformation. The MAGOH-RBM8A heterodimer interacts with the EJC key regulator WIBG/PYM leading to EJC disassembly in the cytoplasm and translation enhancement of EJC-bearing spliced mRNAs by recruiting them to the ribosomal 48S preinitiation complex. Involved in the splicing modulation of BCL2L1/Bcl-X (and probably other apoptotic genes); specifically inhibits formation of proapoptotic isoforms such as Bcl-X(S); the function is different from the established EJC assembly.
RNA-binding protein 8A (RBM8A, UniProt Q9Y5S9). Core component of the splicing-dependent multiprotein exon junction complex (EJC) deposited at splice junctions on mRNAs. The EJC is a dynamic structure consisting of core proteins and several peripheral nuclear and cytoplasmic associated factors that join the complex only transiently either during EJC assembly or during subsequent mRNA metabolism. The EJC marks the position of the exon-exon junction in the mature mRNA for the gene expression machinery and the core components remain bound to spliced mRNAs throughout all stages of mRNA metabolism thereby influencing downstream processes including nuclear mRNA export, subcellular mRNA localization, translation efficiency and nonsense-mediated mRNA decay (NMD). The MAGOH-RBM8A heterodimer inhibits the ATPase activity of EIF4A3, thereby trapping the ATP-bound EJC core onto spliced mRNA in a stable conformation. The MAGOH-RBM8A heterodimer interacts with the EJC key regulator WIBG/PYM leading to EJC disassembly in the cytoplasm and translation enhancement of EJC-bearing spliced mRNAs by recruiting them to the ribosomal 48S preinitiation complex. Its removal from cytoplasmic mRNAs requires translation initiation from EJC-bearing spliced mRNAs. Associates preferentially with mRNAs produced by splicing. Does not interact with pre-mRNAs, introns, or mRNAs produced from intronless cDNAs. Associates with both nuclear mRNAs and newly exported cytoplasmic mRNAs. The MAGOH-RBM8A heterodimer is a component of the nonsense mediated decay (NMD) pathway. Involved in the splicing modulation of BCL2L1/Bcl-X (and probably other apoptotic genes); specifically inhibits formation of proapoptotic isoforms such as Bcl-X(S); the function is different from the established EJC assembly.
UPF3B protein (UPF3B, UniProt Q0VAK7)
Partner of Y14 and mago (WIBG, UniProt Q9BRP8). Key regulator of the exon junction complex (EJC), a multiprotein complex that associates immediately upstream of the exon-exon junction on mRNAs and serves as a positional landmarks for the intron exon structure of genes and directs post-transcriptional processes in the cytoplasm such as mRNA export, nonsense-mediated mRNA decay (NMD) or translation. Acts as a EJC disassembly factor, allowing translation-dependent EJC removal and recycling by disrupting mature EJC from spliced mRNAs. Its association with the 40S ribosomal subunit probably prevents a translation-independent disassembly of the EJC from spliced mRNAs, by restricting its activity to mRNAs that have been translated. Interferes with NMD and enhances translation of spliced mRNAs, probably by antagonizing EJC functions. May bind RNA; the relevance of RNA-binding remains unclear in vivo, RNA-binding was detected by PubMed:14968132, while PubMed:19410547 did not detect RNA-binding activity independently of the EJC.